Relations of Homo sapiens ALPK3 in Comparative Toxicogenomics Database, through Pathway Commons
This database curates links between chemicals and genes. Its gene-to-gene pairs are inferred by rule, often only because both genes are linked to the same chemical, so the cited papers may not show a direct effect.

ALPK3 has its expression controlled by NOG [PMID 27188386].
ALPK3 is affected by (+)-catechin [PMID 24763279]; 17beta-estradiol [PMID 15223131]; 4,4'-sulfonyldiphenol [PMID 31601247]; Aflatoxin B2 alpha [PMID 30157460]; Arsenic [PMID 25304211]; N(alpha)-methyl-L-tryptophan [PMID 31054353]; aristolochic acid A [PMID 33212167]; benzo[a]pyrene [PMID 27901495]; bisphenol A [PMID 27685785, 30816183, 32528016]; calcitriol [PMID 21592394]; cyclosporin A [PMID 27989131]; dorsomorphin [PMID 27188386]; doxorubicin [PMID 29803840]; endosulfan [PMID 26615145, 29391264]; paracetamol [PMID 29067470]; testosterone [PMID 21592394]; trichostatin A [PMID 24935251, 26272509, 27188386]; triclosan [PMID 30510588]; tris(2-butoxyethyl) phosphate [PMID 29024780]; valproic acid [PMID 23179753, 25979313, 26272509, 27188386, 28001369]; vorinostat [PMID 27188386].